Candidate Homo sapiens genes, from OCR of the figure and alias matching: ALAS1, ALAS2, PPOX, FECH, ALAD, FLT4, CPOX, HMBS, UROS, UROD

Caption: The levels of gene expression related to the heme biosynthetic pathway were compared between KL+ and KL–, showing that JTT upregulated genes involved in heme synthesis in blood. (A) The heme biosynthetic pathway is initiated by the synthesis of the amino acids glycine and succinyl CoA. Heme is synthesized via 5-aminolevulinate, porphobilinogen, hydroxymethylbilane, uroporphyrinogen III, coproporphyrinogen III, protoporphyrinogen IX, and protoporphyrin IX as intermediates. (B) Comparison of RNA-seq data (upper) and q-PCR data (lower) of nine gene expression levels involved with the heme biosynthesis pathway. We compared the expression of mRNA from KL+ (red) and KL– (gray). (C) The data by q-PCR for the expression of mRNA for nine genes involved in hem biosynthesis and the fold change for the average value of the sample with JTT (Kampo-average) to the average value of the sample without JTT (Normal-average).
Paper: Data of RNA-seq transcriptomes of liver, bone, heart, kidney and blood in klotho mice at a pre-symptomatic state and the effect of a traditional Japanese multi-herbal medicine, juzentaihoto. Norihiro Okada, et al. Data Brief. 2022 Jun;42:108197. PMC9065611, F5
Pathway figure: Data of RNA-seq transcriptomes of liver, bone, heart, kidney and blood in klotho mice at a pre-symptomatic state and the effect of a traditional Japanese multi-herbal medicine, juzentaihoto
